# Monoterpenol
KEGG compound C00863

Properties
  Formula: HOR

Reactions
  Monoterpenyl diphosphate + H2O <=> Monoterpenol + Diphosphate (R03016, EC 3.1.7.3)
  Acetyl-CoA + Monoterpenol <=> CoA + Monoterpenol acetate ester (R03017, EC 2.3.1.69)

Comment
  Generic compound in reaction hierarchy
  R = monoterpenyl group

Cross-references
  PubChem: 4120
  ChEBI: 25411
